Candidate Homo sapiens genes, from OCR of the figure and alias matching: CXCL12, SNAI1, TNFAIP3, TYR, SNAI2, SNAI3, MET, CDH1

Caption: A working model illustrating the role of CXCR4-LASP1 axis in promoting the stabilization of nuclear Snail1. Left panel: A proposed model illustrating the cellular situation when CXCL12 is absent—In the absence of any activation of CXCR4 by CXCL12, the constitutively phosphorylated LASP1 at S146 (pS146-LASP1) is bound to inactive, unliganded CXCR4 at the plasma membrane. Phosphorylation of Snail1 by GSK-3β on specific residues results in cytosolic localization of Snail1. Cytoplasmic Snail1 undergoes additional phosphorylation by GSK-3β, which marks Snail1 for ubiquitination and subsequent proteasomal degradation. Gene expression of E-cadherin is not repressed by Snail1, though repression by other transcription factors such as ZEB1 is not ruled out. This happens in epithelial cancer cells. Right panel: Activation of CXCR4 by CXCL12 leads to the phosphorylation of LASP1 at Y171 and translocation of LASP1. Additionally, active CXCR4 induces phosphorylation/activation of Akt (pS473-AKT) through the PI3K pathway, which traverses to the nucleus and initiates the phosphorylation/inhibition of nuclear GSK-3β (pS9-GSK-3β). Concurrently, the CXCR4 signaling increases the nuclear levels of A20 and LSD1. Each of these proteins induces the stabilization of Snail1 in a variety of ways. A20 mediates monoubiquitination of Snail1 thus reducing its affinity for GSK-3β. Nuclear shuttled LASP1 and elevated LSD1 level may physically shield Snail1 and prevent access of GSK-3β to Snail1. The association of pLASP1 with Snail1, pAKT, A20 and LSD1 in the form of several complexes of differing compositions will protect and stabilize Snail1. The stabilized Snail1 represses the promoter region of E-cadherin. This happens in mesenchymal cancer cells. Snail1: Snail family transcriptional repressor; LASP1: LIM and SH3 protein 1; Akt: Protein kinase B; GSK-3β: Glycogen synthase kinase-3β; LSD1: lysine-specific histone demethylase 1; A20: TNF-α induced protein 3; E-cad: E-cadherin; Ub: Ubiquitination.
Paper: Role of the CXCR4-LASP1 Axis in the Stabilization of Snail1 in Triple-Negative Breast Cancer. Boopathi Subramaniyan, et al. Cancers (Basel). 2020 Sep;12(9):2372. PMC7563118, F6
Pathway figure: Working model illustrating the role of CXCR4-LASP1 axis in promoting the stabilization of nuclear Snail1
